microRNA: hsa-miR-520f-3p
Species: Homo sapiens
Database: miRTarBase
Content: experimentally tested microRNA to target interactions; genes are those of the organism named

Weak evidence from HITS-CLIP, PMID 19536157 (2):
- ABHD15 (abhydrolase domain containing 15)
- ACOX1 (acyl-CoA oxidase 1)

Weak evidence from HITS-CLIP, PMID 23313552 (1):
MINK1

Weak evidence from HITS-CLIP, PMID 23706177 (1):
- UBL3 (ubiquitin like 3)

Weak evidence from HITS-CLIP, PMID 23824327 (10):
PTGDR2, MSANTD4, RABAC1, SIPA1L2, OSTM1, COLEC12, RPL14, TM4SF5, SORD, TMEM105

Weak evidence from HITS-CLIP, PMID 27418678 (2):
- IGDCC3 (immunoglobulin superfamily DCC subclass member 3)
- SON (SON DNA and RNA binding protein)

Weak evidence from PAR-CLIP, HITS-CLIP, PMID 21572407 (1):
ULK1

Weak evidence from PAR-CLIP, PMID 20371350 (6):
- CLIP4 (CAP-Gly domain containing linker protein family member 4)
- KCNB1 (potassium voltage-gated channel subfamily B member 1)
- LRP12 (LDL receptor related protein 12)
- PAPLN (papilin, proteoglycan like sulfated glycoprotein)
- PRC1 (protein regulator of cytokinesis 1)
- RBM12B (RNA binding motif protein 12B)

Weak evidence from PAR-CLIP, PMID 21572407 (14):
GLO1, SAMD12, SIK1, EIF2S1, TPD52, TMEM101, RGMB, TWF1, FAABTP, RNF157, KLHL28, CDKN1B, TFAP4, PRKACB

Weak evidence from PAR-CLIP, PMID 22012620 (21):
AVL9, CAMK2A, CAPRIN2, CDC50A, DIAPH2, EEIG2, ELOVL7, ESRP2, GALNT3, GREB1, IRF2, KCTD10, LEFTY1, MALT1, NUP58, RAB8B, RNASEH1, SAR1B, SOCS3, UNK, ZNF385A

Weak evidence from PAR-CLIP, PMID 22100165 (15):
TSR1, HIP1, SORCS2, MICA, RAP1A, OSBPL8, TRIML2, MACIR, GLCE, ITGA2, KMT2A, BACH1, DNAJC5G, IFFO1, ATAD2

Weak evidence from PAR-CLIP, PMID 23446348 (7):
NR2C2, YOD1, PPP1R14C, TUBG1, FEM1B, ELK4, FOXK2

Weak evidence from PAR-CLIP, PMID 23592263 (17):
ADA2, HAVCR2, IL6ST, KIAA0513, KLF10, MKNK2, MYO1D, RAB22A, RAD51D, RPS6KA4, SLC22A23, SPRED1, UBE2B, WIPF2, ZFYVE26, ZNF557, ZNFX1

Weak evidence from PAR-CLIP, PMID 26701625 (4):
FURIN PPARD RNF4 STK10

Weak evidence from PAR-CLIP, PMID 27292025 (2):
- LRCH3 (leucine rich repeats and calponin homology domain containing 3)
- SLC12A7 (solute carrier family 12 member 7)
